apicidin
organism not stated, Comparative Toxicogenomics Database, MeSH C102351

Apicidin results in increased expression of protein:
- CDKN1A (PMID 15014036)
